POLR3E: innate immunity interactions
Curated in InnateDB. Organism: Homo sapiens.

- Complex of 13 interactors (physical association). tandem affinity purification, kidney cell line, PMID 19631370
- POLR3E interacts with EGR1 (physical association; POLR3E dna). chromatin immunoprecipitation assay, prostate cancer cell line, PMID 19032775